Organism: Homo sapiens
Source: PhosphoSitePlus regulatory sites

Modified sites with a known effect (5):
- S117 phosphorylation: DVDDTDDsHQSDESH | domain Osteopontin | function: molecular association, regulation; activity, inhibited | other binding: Other (induced) | note: peptide with phosphorylated S117, S120, S123, S126 and S129 has increased binding to hydroxyapatite, and inhibits bone mineralization in vivo and in vitro | PMID 19775205
- S120 phosphorylation: DTDDSHQsDESHHSD | domain Osteopontin | function: molecular association, regulation; activity, inhibited | other binding: Other (induced) | note: peptide with phosphorylated S117, S120, S123, S126 and S129 has increased binding to hydroxyapatite, and inhibits bone mineralization in vivo and in vitro | PMID 19775205
- S123 phosphorylation: DSHQSDEsHHSDESD | domain Osteopontin | function: molecular association, regulation; activity, inhibited | other binding: Other (induced) | note: peptide with phosphorylated S117, S120, S123, S126 and S129 has increased binding to hydroxyapatite, and inhibits bone mineralization in vivo and in vitro | PMID 19775205
- S126 phosphorylation: QSDESHHsDESDELV | domain Osteopontin | function: molecular association, regulation; activity, inhibited | other binding: Other (induced) | note: peptide with phosphorylated S117, S120, S123, S126 and S129 has increased binding to hydroxyapatite, and inhibits bone mineralization in vivo and in vitro | PMID 19775205
- S129 phosphorylation: ESHHSDEsDELVTDF | domain Osteopontin | function: molecular association, regulation; activity, inhibited | other binding: Other (induced) | note: peptide with phosphorylated S117, S120, S123, S126 and S129 has increased binding to hydroxyapatite, and inhibits bone mineralization in vivo and in vitro | PMID 19775205

Protein: SPP1 (secreted phosphoprotein 1)
Protein type: Secreted; Secreted, signal peptide
UniProt: P10451
